Kinetic measurements of one enzymatic reaction
Homo sapiens: pyridoxal phosphatase (EC 3.1.3.74). Source: Kinetic analysis and chemical modification of vitamin B6 phosphatase from human erythrocytes (PMID 8125926).
  forward direction; tissue erythrocyte; pH 7.4, 37 °C; concentration(Phosphate) 5e-06 to 8e-05 M, Km(N-(5-Phospho-4-pyridoxyl)benzylamine) 6.35e-05 ± 4.92e-06 M, Vmax/Km(N-(5-Phospho-4-pyridoxyl)benzylamine) 916.7 s^-1 g^-1, concentration(unknown compound) 2e-05 to 0.00016 mg/ml, Vmax 1.133e-05 ± 8.333e-07 mol s^-1 g^-1

Reaction: H2O + N-(5-Phospho-4-pyridoxyl)benzylamine <-> Phosphate + 4-Pyridoxylbenzylamine (SABIO-RK)
MetaNetX Reaction: MNXR129568